Text mining of the figure suggests these Homo sapiens genes: FAS, POR, BAD, KL

Caption: a Downregulated genes involved in the insulin signaling pathway in response to the sugar-only diet. b Down-regulated genes involved in hormone synthesis signaling pathway response to the sugar-only diet. Genes highlighted in green are enriched and down-regulated under sugar-only diet. The Bonferroni correction method was used for multiple hypothesis test correction and FDR-corrected P < 0.05 as cut-off
Paper: Phenotypes, antioxidant responses, and gene expression changes accompanying a sugar-only diet in Bactrocera dorsalis (Hendel) (Diptera: Tephritidae). Er-Hu Chen, et al. BMC Evol Biol. 2017;17:194. PMC5559826, Fig. 2
Pathway figure: Downregulated genes involved in the insulin signaling pathway in response to the sugar-only diet
